# Haloferacalesvirus exonuclease
KEGG ortholog K27433

## Functional classification
KEGG Orthology (KO) > Not Included in Pathway or Brite > Unclassified: genetic information processing > Viral proteins
